# serine C-palmitoyltransferase
EC 2.3.1.50
Class: Transferases > Acyltransferases > Transferring groups other than aminoacyl groups
Systematic name: palmitoyl-CoA:L-serine C-palmitoyltransferase (decarboxylating)
Also called: serine palmitoyltransferase; SPT; 3-oxosphinganine synthetase; acyl-CoA:serine C-2 acyltransferase decarboxylating

## Reaction
* palmitoyl-CoA + L-serine = CoA + 3-dehydro-D-sphinganine + CO2

## Reactions in KEGG
* Palmitoyl-CoA + L-Serine <=> 3-Dehydrosphinganine + CoA + CO2 (R01281)

## Substrates
* palmitoyl-CoA; L-serine

## Products
* CoA; 3-dehydro-D-sphinganine; CO2

## Pathways
* Sphingolipid metabolism (map00600)
* Metabolic pathways (map01100)

## Comment
* A pyridoxal-phosphate protein.

## Orthologs
* serine palmitoyltransferase (SPT, spt, K00654): human SPTLC1, SPTLC3, SPTLC2; budding yeast LCB2, LCB1; Arabidopsis SPT1, AT3G48790, LCB1, LCB2

## History
* EC 2.3.1.50 created 1976, modified 1982

## References
* Brady RN et al. Biosynthesis of sphingolipid bases. 3. Isolation and characterization of ketonic intermediates in the synthesis of sphingosine and dihydrosphingosine by cell-free extracts of Hansenula ciferri. J Biol Chem 244:491-6 (1969) PMID:4388074
* Stoffel W et al. Biosynthesis of dihydrosphingosine in vitro. Hoppe Seylers Z Physiol Chem 349:664-70 (1968) PMID:4386961
